CD7
Organism: Homo sapiens
Protein name: T-cell antigen CD7

Receptors in cell-cell communication lists:
ADAM15 (Disintegrin and metalloproteinase domain-containing protein 15): listed by Cellinker (via LIANA), NicheNet v2